ASR1 (SGD:S000006297)
Organism: Saccharomyces cerevisiae S288C
Type: Gene Ontology causal activity model

Annotated activities:
- ASR1 acts in response to ethanol [PMID 15117954]
- ASR1 acts in septin ring assembly [PMID 25646695]
- ASR1 acts in protein ubiquitination [PMID 19064926]
- ASR1 has ubiquitin protein ligase activity; occurs in chromosome, telomeric region; part of protein ubiquitination [PMID 40513950]
- ASR1 has ubiquitin-protein transferase activity [PMID 19064926]
- ASR1 has zinc ion binding [PMID 30358795]
Other statements:
- ASR1 (located in cytoplasm) [PMID 15117954]
- ASR1 (located in nucleus) [PMID 15117954]